EC 3.1.26.3: ribonuclease III (BRENDA) (part 1 of 7)
Reaction: Endonucleolytic cleavage to 5'-phosphomonoester
Class: Hydrolases > Acting on ester bonds > Endoribonucleases producing 5'-phosphomonoesters
Synonyms: Aa-RNase III, AbsB, AtRTL1, AtRTL2, AtRTL3, class 1 RNase III, DCL1, DCL2, DCL3, DCL4, DCR-1, Dicer, Dicer 1, Dicer-1, Dicer-2, Dicer1, double strand-specific endoRNase, Drosha, dsRNA-specific class 1 RNase III-like endoribonuclease, E. coli RNase III, Ec-RNase III, endoribonuclease III, endoribonucleases III, exodeoxyribonuclease III, HCS protein, Hs-Dicer, Hs-Drosha, Lac-RNase III, mini-III, mitochondrial RNA precursor-processing endonuclease 1, More, mRPN1, nuclease, ribo-, D, p241, Pac1p, RBIV RNase III, ribonuclease D, ribonuclease III, ribonuclease III-like protein, ribonuclease type III, RNase D, RNase G, RNase III, RNase III domain A, RNase III double-stranded RNA endonuclease, RNase III endonuclease, RNase O, RNase3, RNC1, RNT1, Rnt1p, Rnt1p RNase III, Sa-RNase III, Sc-Rnt1p, Tm-RNase III, TNase III

Chen, S.M.; Takiff, H.E.; Barber, A.M.; Dubois, G.C.; Bardwell, J.C.A.; Court, D.L. Expression and characterization of RNase III and Era proteins. Products of the rnc operon of Escherichia coli (1990), J. Biol. Chem., 265, 2888-2895.
Organisms: Escherichia coli
Natural substrates and products: double-stranded RNA + H2O -> 5'-phosphooligonucleotides (cleaves multimeric tRNA precursor at the spacer region, also involved in processing of precursor rRNA, hnRNA and early T7-mRNA. Also cleaves double-stranded DNA and single-stranded RNA)
Substrates and products: double-stranded RNA + H2O -> 5'-phosphooligonucleotides; mRNA transcripts + H2O -> 5'-phosphooligonucleotides (reduces expression of itself); mRNA transcripts + H2O -> 5'-phosphooligonucleotides (to affect gene expression); ribosomal RNA + H2O -> smaller precursor rRNA (no activity on 23S RNA and 16S RNA); ribosomal RNA + H2O -> smaller precursor rRNA (initiates maturation of 23S and 16S RNA species)
Cloning: overexpression of the rnc gene in Escherichia coli
Purification: of the overexpressed protein

Nicholson, A.W.; Niebling, K.R.; McOsker, P.L.; Robertson, H.D. Accurate in vitro cleavage by RNase III of phosphorothioate-substituted RNA processing signals in bacteriophage T7 early mRNA (1988), Nucleic Acids Res., 16, 1577-1591.
Organisms: Escherichia coli
Natural substrates and products: double-stranded RNA + H2O -> 5'-phosphooligonucleotides (cleaves multimeric tRNA precursor at the spacer region, also involved in processing of precursor rRNA, hnRNA and early T7-mRNA. Also cleaves double-stranded DNA and single-stranded RNA)
Substrates and products: double-stranded RNA + H2O -> 5'-phosphooligonucleotides; RNA substituted with guanosine 5'-O-(1-thiotriphosphate) + H2O -> 5'-phosphooligonucleotides containing guanosine 5'-O-(1-thiotriphosphate) (cleavage specificity is not altered by modified RNA)

Gross, G.; Dunn, J.J. Structure of secondary cleavage sites of E. coli RNAaseIII in A3t RNA from bacteriophage T7 (1987), Nucleic Acids Res., 15, 431-442.
Organisms: Escherichia coli
Natural substrates and products: double-stranded RNA + H2O -> 5'-phosphooligonucleotides (cleaves multimeric tRNA precursor at the spacer region, also involved in processing of precursor rRNA, hnRNA and early T7-mRNA. Also cleaves double-stranded DNA and single-stranded RNA)
Substrates and products: double-stranded RNA + H2O -> 5'-phosphooligonucleotides (product: 15 bases in average); tRNA + H2O -> 5'-phosphooligonucleotides (five additional secondary cleavage sites in RNA A3t from bacteriophage T7)
Metals and ions: Mg2+ (different cleavage pattern depending on the cation used); Mn2+ (different cleavage pattern depending on the cation used)
Inhibitors (-): NaCl (0.15-0.3 M cleaves at primary cleavage sites, inhibition at higher concentrations, at 5 mM additional secondary cleavage sites)

Gurevitz, M.; Apirion, D. The ribonuclease-III-processing site near the 5 end of an RNA precursor of bacteriophage T4 and its effect on termination (1985), Eur. J. Biochem., 147, 581-586.
Organisms: Escherichia coli
Natural substrates and products: double-stranded RNA + H2O -> 5'-phosphooligonucleotides (cleaves multimeric tRNA precursor at the spacer region, also involved in processing of precursor rRNA, hnRNA and early T7-mRNA. Also cleaves double-stranded DNA and single-stranded RNA)
Substrates and products: double-stranded RNA + H2O -> 5'-phosphooligonucleotides; single-stranded RNA + H2O -> 5'-phosphooligonucleotides (E. coli infected with bacteriophage T4 deletion mutant)

Watson, N.; Apirion, D. Molecular cloning of the gene for the RNA-processing enzyme RNase III of Escherichia coli (1985), Proc. Natl. Acad. Sci. USA, 82, 849-853.
Organisms: Escherichia coli
Natural substrates and products: double-stranded RNA + H2O -> 5'-phosphooligonucleotides (cleaves multimeric tRNA precursor at the spacer region, also involved in processing of precursor rRNA, hnRNA and early T7-mRNA. Also cleaves double-stranded DNA and single-stranded RNA)
Substrates and products: double-stranded RNA + H2O -> 5'-phosphooligonucleotides
Subunits: dimer (2 * 25000-25300, SDS-PAGE)
Cloning: overexpression of the rnc gene in Escherichia coli
Purification: of the overexpressed protein

Szeberenyi, J.; Roy, M.K.; Vaidya, H.C.; Apirion, D. 7S RNA, containing 5S ribosomal RNA and the termination stem, is a specific substrate for the two RNA processing enzymes RNase III and RNase E (1984), Biochemistry, 23, 2952-2957.
Organisms: Escherichia coli
Natural substrates and products: double-stranded RNA + H2O -> 5'-phosphooligonucleotides (cleaves multimeric tRNA precursor at the spacer region, also involved in processing of precursor rRNA, hnRNA and early T7-mRNA. Also cleaves double-stranded DNA and single-stranded RNA)
Substrates and products: double-stranded RNA + H2O -> 5'-phosphooligonucleotides; ribosomal RNA + H2O -> smaller precursor rRNA (7S RNA is cleaved); tRNA + H2O -> 5'-phosphooligonucleotides

King, T.C.; Sirdeshmukh, R.; Schlessinger, D. RNase III cleavage is obligate for maturation but not for function of Escherichia coli pre-23S rRNA (1984), Proc. Natl. Acad. Sci. USA, 81, 185-188.
Organisms: Escherichia coli
Protein: mutant strains AB301,105, TS241 RNase III deficient
Natural substrates and products: double-stranded RNA + H2O -> 5'-phosphooligonucleotides (cleaves multimeric tRNA precursor at the spacer region, also involved in processing of precursor rRNA, hnRNA and early T7-mRNA. Also cleaves double-stranded DNA and single-stranded RNA)
Substrates and products: double-stranded RNA + H2O -> 5'-phosphooligonucleotides; ribosomal RNA + H2O -> smaller precursor rRNA (no activity on 23S RNA and 16S RNA); ribosomal RNA + H2O -> smaller precursor rRNA (initiates maturation of 23S and 16S RNA species)

Panganiban, A.T.; Whiteley, H.R. Bacillus subtilis RNAase III cleavage sites in phage SP82 early mRNA (1983), Cell, 33, 907-913.
Organisms: Bacillus subtilis, Escherichia coli
Natural substrates and products: double-stranded RNA + H2O -> 5'-phosphooligonucleotides (cleaves multimeric tRNA precursor at the spacer region, also involved in processing of precursor rRNA, hnRNA and early T7-mRNA. Also cleaves double-stranded DNA and single-stranded RNA) [Bacillus subtilis, Escherichia coli]
Substrates and products: double-stranded RNA + H2O -> 5'-phosphooligonucleotides [Bacillus subtilis, Escherichia coli]; mRNA transcripts + H2O -> 5'-phosphooligonucleotides (mRNA phage SP82 is cleaved by Bacillus subtilis) [Bacillus subtilis]; mRNA transcripts + H2O -> 5'-phosphooligonucleotides (mRNA phage SP82 is not cleaved by E. coli RNase III) [Bacillus subtilis, Escherichia coli]
Inhibitors (-): Double-stranded RNA (inhibits cleavage of single-stranded RNA) [Bacillus subtilis, Escherichia coli]

Barkay, T.; Goldfarb, A. Processing of bacteriophage T4 primary transcripts with ribonuclease III (1982), J. Mol. Biol., 162, 299-315.
Organisms: Escherichia coli
Natural substrates and products: double-stranded RNA + H2O -> 5'-phosphooligonucleotides (cleaves multimeric tRNA precursor at the spacer region, also involved in processing of precursor rRNA, hnRNA and early T7-mRNA. Also cleaves double-stranded DNA and single-stranded RNA)
Substrates and products: double-stranded RNA + H2O -> 5'-phosphooligonucleotides; tRNA + H2O -> 5'-phosphooligonucleotides (initiates maturation of phage T4 tRNA)

Dunn, J.J Ribonuclease III (1982), The Enzymes, 3rd Ed. (Boyer, P. D. , ed. ), 15, 485-499.
Organisms: Bos taurus, Escherichia coli, Homo sapiens, Mus musculus
Natural substrates and products: double-stranded RNA + H2O -> 5'-phosphooligonucleotides (cleaves multimeric tRNA precursor at the spacer region, also involved in processing of precursor rRNA, hnRNA and early T7-mRNA. Also cleaves double-stranded DNA and single-stranded RNA) [Mus musculus, Escherichia coli, Homo sapiens, Bos taurus]
Substrates and products: double-stranded RNA + H2O -> 5'-phosphooligonucleotides [Mus musculus, Escherichia coli, Homo sapiens, Bos taurus]; single-stranded RNA + H2O -> 5'-phosphooligonucleotides [Escherichia coli, Homo sapiens, Bos taurus]
Metals and ions: Co2+ (inhibits) [Escherichia coli]; K+ [Mus musculus]; K+ (stimulates, maximum activity at 0.15-0.3 M) [Escherichia coli]; Mg2+ (required) [Mus musculus, Escherichia coli, Homo sapiens]; Mn2+ (required) [Escherichia coli]; Na+ (stimulates, maximum activity at 0.15-0.3 M) [Escherichia coli]
Activators (+): NH4+ [Mus musculus]; NH4+ (maximum activity at 0.15-0.3 M) [Escherichia coli]
Inhibitors (-): Co2+ [Escherichia coli]; Cu2+ [Escherichia coli]; Ethidium bromide (at 1.5 M) [Escherichia coli]; Ethidium bromide [Homo sapiens, Mus musculus]; Fe3+ [Escherichia coli]; Hg2+ [Escherichia coli]
Source tissue: HeLa cell [Homo sapiens]; Krebs II ascites cell [Mus musculus]; thymus [Bos taurus]
Subunits: dimer [Mus musculus, Escherichia coli]
Molecular weight: 40000-55000 Da (sucrose density gradient centrifugation, gel filtration) [Escherichia coli]

Rech, J.; Cathala, G.; Jeanteur, P. Isolation and characterization of a ribonuclease activity specific for double-stranded RNA (RNase D) from Krebs II ascites cells (1980), J. Biol. Chem., 255, 6700-6705.
Organisms: Mus musculus
Natural substrates and products: double-stranded RNA + H2O -> 5'-phosphooligonucleotides (cleaves multimeric tRNA precursor at the spacer region, also involved in processing of precursor rRNA, hnRNA and early T7-mRNA. Also cleaves double-stranded DNA and single-stranded RNA)
Substrates and products: double-stranded RNA + H2O -> 5'-phosphooligonucleotides
Metals and ions: K+ (maximum activity at 0.1 -0.15 M)
Activators (+): NH4+ (maximum activity at 0.1 -0.15 M)
Inhibitors (-): EDTA; Ethidium bromide; Nucleic acids
Source tissue: Krebs II ascites cell
Subunits: dimer (2 * 20000-25000, SDS-PAGE)
Molecular weight: 50000-60000 Da (gel filtration)
Purification: partially

Birenbaum, M.; Shen, V.; Nikolaev, N.; Schlessinger, D. Site-specific processing of Escherichia coli preribosomal RNA and preribosomes by E. coli RNase III (1979), Methods Enzymol., 59, 824-837.
Organisms: Escherichia coli
Natural substrates and products: double-stranded RNA + H2O -> 5'-phosphooligonucleotides (cleaves multimeric tRNA precursor at the spacer region, also involved in processing of precursor rRNA, hnRNA and early T7-mRNA. Also cleaves double-stranded DNA and single-stranded RNA)
Substrates and products: double-stranded RNA + H2O -> 5'-phosphooligonucleotides; ribosomal RNA + H2O -> smaller precursor rRNA
Specific activity: 5.4 µmol/min/mg
Storage: -20°C, 25 mM Tris, pH 8, 8% (NH4)2SO4, 50% glycerol, several months, no loss of activity; -70°C, 1.3 M NH4Cl, 2 years, 40-50% loss of activity
Purification: to homogeneity

Shimura, Y.; Sakano, H.; Nagawa, F. Specific ribonucleases involved in processing of tRNA precursors of Escherichia coli. Partial purification and some properties (1978), Eur. J. Biochem., 86, 267-281.
Organisms: Escherichia coli
Protein: mutant strains AB301,105, TS241 RNase III deficient
Natural substrates and products: double-stranded RNA + H2O -> 5'-phosphooligonucleotides (cleaves multimeric tRNA precursor at the spacer region, also involved in processing of precursor rRNA, hnRNA and early T7-mRNA. Also cleaves double-stranded DNA and single-stranded RNA)
Substrates and products: double-stranded RNA + H2O -> 5'-phosphooligonucleotides
Metals and ions: Mg2+ (stimulates); Mn2+ (stimulates)
Inhibitors (-): EDTA; K+ (inhibits at 0.14 M); NaCl (inhibits at 0.14 M); NH4+ (inhibits at 0.14 M)
Molecular weight: 41000 Da (RNase O, gel filtration)
pH optimum: 7-7.4 (inactive below, RNA)
pH range: 8-10 (RNA)
Purification: partially RNase O

Rech, J.; Cathala, G.; Jeanteur, P. Partial purification of a double-stranded RNA specific ribonuclease (RNAse D) from Krebs II ascites cells (1976), Nucleic Acids Res., 3, 2055-2065.
Organisms: Mus musculus
Natural substrates and products: double-stranded RNA + H2O -> 5'-phosphooligonucleotides (cleaves multimeric tRNA precursor at the spacer region, also involved in processing of precursor rRNA, hnRNA and early T7-mRNA. Also cleaves double-stranded DNA and single-stranded RNA)
Substrates and products: double-stranded RNA + H2O -> 5'-phosphooligonucleotides
Localisation: cytosol
Source tissue: Krebs II ascites cell

Dunn, J.J. RNase III cleavage of single-stranded RNA. Effect of ionic strength on the fideltiy of cleavage (1976), J. Biol. Chem., 251, 3807-3814.
Organisms: Escherichia coli
Natural substrates and products: double-stranded RNA + H2O -> 5'-phosphooligonucleotides (cleaves multimeric tRNA precursor at the spacer region, also involved in processing of precursor rRNA, hnRNA and early T7-mRNA. Also cleaves double-stranded DNA and single-stranded RNA)
Substrates and products: double-stranded RNA + H2O -> 5'-phosphooligonucleotides; single-stranded RNA + H2O -> 5'-phosphooligonucleotides
Activators (+): NH4+ (cleavage pattern depends on concentration)
Inhibitors (-): Double-stranded RNA (inhibits cleavage of single-stranded RNA); NH4+ (concentration dependent cleavage pattern)
Specific activity: 0.72 µmol/min/mg
Subunits: dimer
Molecular weight: 40000-55000 Da (sucrose density gradient centrifugation, gel filtration)
Purification: to homogeneity

Paddock, G.V.; Fukada, K.; Abelson, J.; Robertson, H.D. Cleavage of T4 species I ribonucleic acid by Escherichia coli ribonuclease III (1976), Nucleic Acids Res., 3, 1351-1371.
Organisms: Escherichia coli
Natural substrates and products: double-stranded RNA + H2O -> 5'-phosphooligonucleotides (cleaves multimeric tRNA precursor at the spacer region, also involved in processing of precursor rRNA, hnRNA and early T7-mRNA. Also cleaves double-stranded DNA and single-stranded RNA)
Substrates and products: double-stranded RNA + H2O -> 5'-phosphooligonucleotides; single-stranded RNA + H2O -> 5'-phosphooligonucleotides; tRNA + H2O -> 5'-phosphooligonucleotides
Metals and ions: Co2+ (inhibits); Mg2+; Mn2+ (inhibits)
Activators (+): EDTA (less than 1 mM); NH4+ (cleavage pattern depends on concentration)
Inhibitors (-): 2-mercaptoethanol (required); Co2+; Cu2+; Double-stranded RNA (inhibits cleavage of single-stranded RNA); EDTA (greater than 10 mM); Fe3+; Hg2+; K+; Mn2+; NaCl (0.15-0.3 M cleaves at primary cleavage sites, inhibition at higher concentrations, at 5 mM additional secondary cleavage sites); NH4+ (concentration dependent cleavage pattern); poly(IC) (as double-stranded RNA)
Molecular weight: 40000-55000 Da
pH optimum: 7-7.4 (inactive below, RNA)
pH range: 8-10
Temperature range: 30-45 °C (no activity at 0°C and 17.5°C)
Thermal stability: 100 °C (nonspecific cleavage of RNA after heating for 1 min)
Purification: to homogeneity

Suryanarayana, T.; Burma, D.P. Substrate specificity of Salmonella typhimurium RNAase III and the nature of products formed (1975), Biochim. Biophys. Acta, 407, 459-468.
Organisms: Salmonella enterica subsp. enterica serovar Typhimurium
Natural substrates and products: double-stranded RNA + H2O -> 5'-phosphooligonucleotides (cleaves multimeric tRNA precursor at the spacer region, also involved in processing of precursor rRNA, hnRNA and early T7-mRNA. Also cleaves double-stranded DNA and single-stranded RNA)
Substrates and products: double-stranded RNA + H2O -> 5'-phosphooligonucleotides; poly(I C) + H2O -> 5'-phosphooligonucleotides; poly(IC) + H2O -> ?; single-stranded RNA + H2O -> 5'-phosphooligonucleotides
Metals and ions: K+ (required); Mg2+ (required)
KM: 0.4 mM for poly(IC)
Molecular weight: 44000 Da (gel filtration, SDS-PAGE)
pH optimum: 10
Purification: to homogeneity

Crouch, R.J. Ribonuclease 3 does not degrade deoxyribonucleic acid-ribonucleic acid hybrids (1974), J. Biol. Chem., 249, 1314-1316.
Organisms: Escherichia coli
Natural substrates and products: double-stranded RNA + H2O -> 5'-phosphooligonucleotides (cleaves multimeric tRNA precursor at the spacer region, also involved in processing of precursor rRNA, hnRNA and early T7-mRNA. Also cleaves double-stranded DNA and single-stranded RNA)
Substrates and products: double-stranded RNA + H2O -> 5'-phosphooligonucleotides (no activity on DNA-RNA hybrids)

Robertson, H.D.; Webster, R.E.; Zinder, N.D. Purification and properties of ribonuclease III from Escherichia coli (1968), J. Biol. Chem., 243, 82-91.
Organisms: Escherichia coli
Natural substrates and products: double-stranded RNA + H2O -> 5'-phosphooligonucleotides (cleaves multimeric tRNA precursor at the spacer region, also involved in processing of precursor rRNA, hnRNA and early T7-mRNA. Also cleaves double-stranded DNA and single-stranded RNA)
Substrates and products: double-stranded RNA + H2O -> 5'-phosphooligonucleotides
Metals and ions: K+; Mg2+ (required); Mn2+ (required); Na+ (required)
Activators (+): NH4+ (required)
Localisation: ribosome
Molecular weight: 40000-55000 Da
pH range: 7.6-9.75

Zhang, J.R.; Deutscher, M.P. Analysis of the upstream region of the Escherichia coli rnd gene encoding RNase D. Evidence for translational regulation of a putative tRNA processing enzyme (1989), J. Biol. Chem., 264, 18228-18233.
Organisms: Escherichia coli
Natural substrates and products: double-stranded RNA + H2O -> 5'-phosphooligonucleotides (cleaves multimeric tRNA precursor at the spacer region, also involved in processing of precursor rRNA, hnRNA and early T7-mRNA. Also cleaves double-stranded DNA and single-stranded RNA)
Substrates and products: double-stranded RNA + H2O -> 5'-phosphooligonucleotides
Cloning: analysis of the rnd gene in Escherichia coli

Srivastava, R.A.; Srivastava, N.; Apirion, D. RNA processing enzymes RNase III, E and P in Escherichia coli are not ribosomal enzymes (1991), Biochem. Int., 25, 57-65.
Organisms: Escherichia coli
Natural substrates and products: double-stranded RNA + H2O -> 5'-phosphooligonucleotides (cleaves multimeric tRNA precursor at the spacer region, also involved in processing of precursor rRNA, hnRNA and early T7-mRNA. Also cleaves double-stranded DNA and single-stranded RNA)
Substrates and products: double-stranded RNA + H2O -> 5'-phosphooligonucleotides; ribosomal RNA + H2O -> smaller precursor rRNA
Metals and ions: Mg2+; Mn2+ (required)
Localisation: inner membrane (no ribosomal enzyme)
Purification: of the overexpressed protein

Ben-Artzi, H.; Zeelon, E.; Gorecki, M.; Panet, A. Double-stranded RNA-dependent RNase activity associated with human immunodeficiency virus type 1 reverse transcriptase (1992), Proc. Natl. Acad. Sci. USA, 89, 927-931.
Organisms: Homo sapiens
Natural substrates and products: double-stranded RNA + H2O -> 5'-phosphooligonucleotides (cleaves multimeric tRNA precursor at the spacer region, also involved in processing of precursor rRNA, hnRNA and early T7-mRNA. Also cleaves double-stranded DNA and single-stranded RNA)
Substrates and products: double-stranded RNA + H2O -> 5'-phosphooligonucleotides (reverse transcriptase of HIV-1 possesses RNase D activity)
Purification: of the human immunodeficiency virus type 1 reverse transcriptase

Hostomsky, Z.; Hudson, G.O.; Rahmati, S.; Hostomska, Z. RNase D, a reported new activity associated with HIV-1 reverse transcriptase, displays the same cleavage specificity as Escherichia coli RNase III (1992), Nucleic Acids Res., 20, 5819-5824.
Organisms: Homo sapiens
Natural substrates and products: double-stranded RNA + H2O -> 5'-phosphooligonucleotides (cleaves multimeric tRNA precursor at the spacer region, also involved in processing of precursor rRNA, hnRNA and early T7-mRNA. Also cleaves double-stranded DNA and single-stranded RNA)
Substrates and products: double-stranded RNA + H2O -> 5'-phosphooligonucleotides (RNase D activity in HIV-1 RT is contamination); double-stranded RNA + H2O -> 5'-phosphooligonucleotides (reverse transcriptase of HIV-1 possesses RNase D activity); tRNA + H2O -> 5'-phosphooligonucleotides (HIV-1 RT displays the same cleavage specificity as RNase D)

Srivastava, R.A.; Srivastava, N.; Apirion, D. Characterization of the RNA processing enzyme RNase III from wild type and overexpressing Escherichia coli cells in processing natural RNA substrates (1992), Int. J. Biochem., 24, 737-749.
Organisms: Escherichia coli
Natural substrates and products: double-stranded RNA + H2O -> 5'-phosphooligonucleotides (cleaves multimeric tRNA precursor at the spacer region, also involved in processing of precursor rRNA, hnRNA and early T7-mRNA. Also cleaves double-stranded DNA and single-stranded RNA)
Substrates and products: double-stranded RNA + H2O -> 5'-phosphooligonucleotides; ribosomal RNA + H2O -> smaller precursor rRNA (the small and stable 10Sa RNA is cleaved)
Metals and ions: K+ (stimulation at 20 mM); Mg2+ (required); Mn2+ (required); Na+ (stimualtion at 20 mM)
Activators (+): NH4+ (stimualtion at 20 mM)
pH optimum: 6.8-8.2
Temperature optimum: 37 °C
Cloning: overexpression of the rnc gene in Escherichia coli

Li, H.L.; Chelladurai, B.S.; Zhang, K.; Nicholson, A.W. Ribonuclease III cleavage of a bacteriophage T7 processing signal. Divalent cation specificity, and specific anion effects (1993), Nucleic Acids Res., 21, 1919-1925.
Organisms: Escherichia coli
Natural substrates and products: double-stranded RNA + H2O -> 5'-phosphooligonucleotides (cleaves multimeric tRNA precursor at the spacer region, also involved in processing of precursor rRNA, hnRNA and early T7-mRNA. Also cleaves double-stranded DNA and single-stranded RNA)
Substrates and products: double-stranded RNA + H2O -> 5'-phosphooligonucleotides (bacteriophage T7 RNA); RNA + H2O -> ?
Metals and ions: Co2+ (stimulates); Mg2+ (stimulates); Mn2+ (stimulates); Zn2+ (inhibits Mg2+ dependent reaction)
Activators (+): glutamate (extends salt concentration range)
Inhibitors (-): F- (inhibits at 100 mM); Zn2+ (inhibits Mg2+ dependent reaction)
KM: 0.00026 mM for RNA
Temperature range: 30-37 °C
Purification: of the overexpressed protein

Davidov, Y.; Rahat, A.; Flechner, I.; Pines, O. Characterization of the rnc-97 mutation of RNAaseIII: a glycine to glutamate substitution increases the requirement for magnesium ions (1993), J. Gen. Microbiol., 139, 717-724.
Organisms: Escherichia coli
Natural substrates and products: double-stranded RNA + H2O -> 5'-phosphooligonucleotides (cleaves multimeric tRNA precursor at the spacer region, also involved in processing of precursor rRNA, hnRNA and early T7-mRNA. Also cleaves double-stranded DNA and single-stranded RNA)
Substrates and products: double-stranded RNA + H2O -> 5'-phosphooligonucleotides
Metals and ions: Mg2+ (higher requirement in G97E mtuants)
Variants: G97E (increases requirement for Mg2+)
Cloning: overexpression in Saccharomyces cerevisiae
Purification: of the overexpressed protein in yeast

Srivastava, R.A.; Srivastava, N. The multifaceted roles of the RNA processing enzyme ribonuclease III (1996), Indian J. Biochem. Biophys., 33, 253-260.
Organisms: Escherichia coli, Rattus norvegicus
Natural substrates and products: double-stranded RNA + H2O -> 5'-phosphooligonucleotides (cleaves multimeric tRNA precursor at the spacer region, also involved in processing of precursor rRNA, hnRNA and early T7-mRNA. Also cleaves double-stranded DNA and single-stranded RNA) [Escherichia coli, Rattus norvegicus]
Substrates and products: double-stranded RNA + H2O -> 5'-phosphooligonucleotides [Escherichia coli, Rattus norvegicus]; ribosomal RNA + H2O -> smaller precursor rRNA (no activity on 23S RNA and 16S RNA) [Escherichia coli]; tRNA + H2O -> 5'-phosphooligonucleotides (no activity on yeast tRNA) [Escherichia coli]
Localisation: inner membrane [Escherichia coli]
Source tissue: liver [Rattus norvegicus]

Srivastava, N.; Srivastava, R.A. Expression, purification and properties of recombinant E. coli ribonuclease III (1996), Biochem. Mol. Biol. Int., 39, 171-180.
Organisms: Escherichia coli
Natural substrates and products: double-stranded RNA + H2O -> 5'-phosphooligonucleotides (cleaves multimeric tRNA precursor at the spacer region, also involved in processing of precursor rRNA, hnRNA and early T7-mRNA. Also cleaves double-stranded DNA and single-stranded RNA)
Substrates and products: double-stranded RNA + H2O -> 5'-phosphooligonucleotides; poly(A)-poly(U) + H2O -> 5'-phosphooligonucleotides; ribosomal RNA + H2O -> smaller precursor rRNA (the small and stable 10Sa RNA is cleaved); ribosomal RNA + H2O -> smaller precursor rRNA (7S RNA is cleaved)
Metals and ions: K+ (stimulation at 20 mM); Mg2+ (required); Mn2+ (stimulates); Mn2+ (optimal concentration at 0.15-0.3 mM); Na+ (stimualtion at 20 mM)
Activators (+): NH4+ (stimualtion at 20 mM)
Inhibitors (-): Mn2+ (at concentrations higher than 0.5 mM)
pH range: 6.9-7.4
Temperature optimum: 37 °C
Thermal stability: 37 °C (30 min, no loss af activity); 50 °C (30 min, 50% loss af activity)
Cloning: overexpression of the rnc gene in Escherichia coli
Purification: of the overexpressed protein

Zhang, K.; Nicholson, A.W. Regulation of ribonuclease III processing by double-helical sequence antideterminants (1997), Proc. Natl. Acad. Sci. USA, 94, 13437-13441.
Organisms: Escherichia coli
Natural substrates and products: double-stranded RNA + H2O -> 5'-phosphooligonucleotides (cleaves multimeric tRNA precursor at the spacer region, also involved in processing of precursor rRNA, hnRNA and early T7-mRNA. Also cleaves double-stranded DNA and single-stranded RNA)
Substrates and products: double-stranded RNA + H2O -> 5'-phosphooligonucleotides
Inhibitors (-): inhibitory base pair sequences within a RNA substrate (inclusion of disfavored base pair sequences inhibit activity)

Oguro, A.; Kakeshita, H.; Nakamura, K.; Yamane, K.; Wang, W.; Bechhofer, D.H. Bacillus subtilis RNase III cleaves both 5'- and 3'-sites of the small cytoplasmic RNA precursor (1998), J. Biol. Chem., 273, 19542-19547.
Organisms: Bacillus subtilis, Saccharomyces cerevisiae, Schizosaccharomyces pombe
Natural substrates and products: double-stranded RNA + H2O -> 5'-phosphooligonucleotides (cleaves multimeric tRNA precursor at the spacer region, also involved in processing of precursor rRNA, hnRNA and early T7-mRNA. Also cleaves double-stranded DNA and single-stranded RNA) [Bacillus subtilis, Saccharomyces cerevisiae, Schizosaccharomyces pombe]
Substrates and products: double-stranded RNA + H2O -> 5'-phosphooligonucleotides [Saccharomyces cerevisiae, Schizosaccharomyces pombe]; double-stranded RNA + H2O -> 5'-phosphooligonucleotides (cleaves scRNA, similar to signal recognition particle) [Bacillus subtilis]
Cloning: overexpression of the rncS gene in Escherichia coli [Bacillus subtilis]
Purification: of the native and recombinant protein [Bacillus subtilis]

Conrad, C.; Rauhut, R.; Klug, G. Different cleavage specificities of RNases III from Rhodobacter capsulatus and Escherichia coli (1998), Nucleic Acids Res., 26, 4446-4453.
Organisms: Escherichia coli, Rhodobacter capsulatus
Natural substrates and products: double-stranded RNA + H2O -> 5'-phosphooligonucleotides (cleaves multimeric tRNA precursor at the spacer region, also involved in processing of precursor rRNA, hnRNA and early T7-mRNA. Also cleaves double-stranded DNA and single-stranded RNA) [Escherichia coli, Rhodobacter capsulatus]
Substrates and products: double-stranded RNA + H2O -> 5'-phosphooligonucleotides (bacteriophage T7 RNA) [Escherichia coli, Rhodobacter capsulatus]; ribosomal RNA + H2O -> smaller precursor rRNA (23S RNA in Rhodobacter capsulatus) [Escherichia coli, Rhodobacter capsulatus]
Metals and ions: Co2+ (stimulates) [Escherichia coli, Rhodobacter capsulatus]; K+ [Escherichia coli, Rhodobacter capsulatus]; Mg2+ (stimulates) [Escherichia coli, Rhodobacter capsulatus]; Mn2+ (stimulates) [Escherichia coli, Rhodobacter capsulatus]
Activators (+): NH4+ [Escherichia coli, Rhodobacter capsulatus]
Inhibitors (-): K+ [Escherichia coli]; K+ (inhibits at concentrations higher than 200 mM) [Rhodobacter capsulatus]; NH4+ [Escherichia coli]; NH4+ (inhibits at concentrations higher than 200 mM) [Rhodobacter capsulatus]
pH optimum: 7.7 [Rhodobacter capsulatus]
Cloning: overexpression of the rnc gene in Escherichia coli [Rhodobacter capsulatus]
Purification: of the native and recombinant protein [Rhodobacter capsulatus]

Binnie, U.; Wong, K.; McAteer, S.; Masters, M. Absence of RNASE III alters the pathway by which RNAI, the antisense inhibitor of ColE1 replication, decays (1999), Microbiology, 145, 3089-3100.
Organisms: Escherichia coli
Natural substrates and products: double-stranded RNA + H2O -> 5'-phosphooligonucleotides (cleaves multimeric tRNA precursor at the spacer region, also involved in processing of precursor rRNA, hnRNA and early T7-mRNA. Also cleaves double-stranded DNA and single-stranded RNA)
Substrates and products: double-stranded RNA + H2O -> 5'-phosphooligonucleotides; mRNA transcripts + H2O -> 5'-phosphooligonucleotides (RNAI, a regulator of plasmid replication is cleaved)

Sun, W.; Nicholson, A.W. Mechanism of action of Escherichia coli ribonuclease III. Stringent chemical requirement for the glutamic acid 117 side chain and Mn2+ rescue of the Glu117Asp mutant (2001), Biochemistry, 40, 5102-5110.
Organisms: Escherichia coli
Reaction and mechanism: Endonucleolytic cleavage to a 5'-phosphomonoester (reaction mechanism, conserved Mn2+-dependent Glu117 is required, overview)
Natural substrates and products: dsRNA + H2O -> mature RNA (enzyme is involved in the maturation and decay of cellular, phage and plasmid RNAs)
Substrates and products: dsRNA + H2O -> mature RNA; R1.1 RNA + H2O -> 2 fragments of R1.1 RNA (substrate is enzymatically synthesized based on the R1.1 processing signal, which is encoded in the phage T7 genetic early regionbetween genes 1.0 and 1.1, 1 cleavage site)
Metals and ions: Co2+ (can partially substitute for Mg2+ or Mn2+); Mg2+ (required); Mn2+ (can substitute for Mg2+, showing slightly higher activity with the wild-type enzyme, highly activates the mutant E117D, no activity with mutant E117Q); no activity of mutant E117Q with Ca2+, Ni2+, Co2+, or Sr2+; Ni2+ (can partially substitute for Mg2+ or Mn2+)
Inhibitors (-): Mn2+ (at concentrations above 5 mM, mutant E117D is not inhibited, inhibition of the wild-type enzyme by excess Mn2+ cannot be relieved by high concentrations of Mg2+, inhibition mechanism); no inhibition by high concentrations of Mg2+
KM: catalytic and substrate binding kinetics; 0.00011 mM for R1.1 RNA (wild-type enzyme, pH 7.5, 37°C, in presence of Mn2+); 0.00034 mM for R1.1 RNA (wild-type enzyme, pH 7.5, 37°C, in presence of Mg2+); 0.00064 mM for R1.1 RNA (mutant E117D, pH 7.5, 37°C, in presence of Mn2+); 38 mM for Mn2+ (mutant E117D, pH 7.5, 37°C)
kcat: 0.00035 s-1 for R1.1 RNA (mutant E117D, pH 7.5, 37°C, in presence of Mn2+); 0.023 s-1 for R1.1 RNA (wild-type enzyme, pH 7.5, 37°C, in presence of Mn2+); 0.063 s-1 for R1.1 RNA (wild-type enzyme, pH 7.5, 37°C, in presence of Mg2+)
Variants: E117D (site-directed mutagenesis, mutant exhibits normal homodimeric behaviour, can bind substrates but shows highly reduced hydrolysis activity compared to the wild-type enzyme); E117Q (site-directed mutagenesis, mutant exhibits normal homodimeric behaviour, can bind substrates but is unable to cleave the substrates)
Subunits: dimer (2 * 29000, about, recombinant His-tagged enzymes, SDS-PAGE); the enzyme consists of a catalytic and a substrate binding domain
Molecular weight: 29000 Da (2 * 29000, about, recombinant His-tagged enzymes, SDS-PAGE)
pH optimum: 7.5 (assay at)
Temperature optimum: 37 °C (assay at)
Cloning: gene rnc, overexpression of wild-type and mutants in strain BL21(DE3) as His-tagged proteins
Purification: recombinant HIs-tagged wild-type and mutant enzymes
Names used: RNase III